Caption: Pathway of microRNA-7 in pancreatic cancer. In PC, there is an EGFR-MAPK-miR-7 negative feedback loop, and LIV-1 and SET8 are two other targets. EGFR: Epidermal growth factor receptor; MAPK: Mitogen-activated protein kinase; PC: Pancreatic cancer; miR-7: MicroRNA-7; SET8: SET domain containing 8.
Paper: Role of microRNA-7 in digestive system malignancy. Wan-Qun Chen, et al. World J Gastrointest Oncol. 2016 Jan 15;8(1):121-127. PMC4714141, F2
Pathway figure: Pathway of microRNA-7 in pancreatic cancer
